Left side:
- hyocholate: CHEBI:133661; formula C24H39O5, charge -1; SMILES C[C@H](CCC(=O)[O-])[C@H]1CC[C@H]2[C@@H]3[C@H](O)[C@H](O)[C@@H]4C[C@H](O)CC[C@]4(C)[C@H]3CC[C@]12C
- UDP-alpha-D-glucuronate [UDP-α-D-glucuronate(3−)]: CHEBI:58052; formula C15H19N2O18P2, charge -3; SMILES O=C([O-])[C@H]1O[C@H](OP(=O)([O-])OP(=O)([O-])OC[C@H]2O[C@@H](n3ccc(=O)[nH]c3=O)[C@H](O)[C@@H]2O)[C@H](O)[C@@H](O)[C@@H]1O
Right side:
- hyocholoyl-24-O-(beta-D-glucuronate) [hyocholic acid 24-O-(β-D-glucuronide)(1−)]: CHEBI:136904; formula C30H47O11, charge -1; SMILES C[C@H](CCC(=O)O[C@@H]1O[C@H](C(=O)[O-])[C@@H](O)[C@H](O)[C@H]1O)[C@H]1CC[C@H]2[C@@H]3[C@H](O)[C@H](O)[C@@H]4C[C@H](O)CC[C@]4(C)[C@H]3CC[C@]12C
- UDP [UDP(3−)]: CHEBI:58223; formula C9H11N2O12P2, charge -3; SMILES O=c1ccn([C@@H]2O[C@H](COP(=O)([O-])OP(=O)([O-])[O-])[C@@H](O)[C@H]2O)c(=O)[nH]1
Reaction SMILES (left to right): [H][C@@]12CC[C@]([H])([C@H](C)CCC(=O)[O-])[C@@]1(C)CC[C@]1([H])[C@@]3(C)CC[C@@H](O)C[C@@]3([H])[C@@H](O)[C@@H](O)[C@@]21[H].O=C1C=CN([C@@H]2O[C@H](COP(=O)([O-])OP(=O)([O-])O[C@H]3O[C@H](C(=O)[O-])[C@@H](O)[C@H](O)[C@H]3O)[C@@H](O)[C@H]2O)C(=O)N1>>[H][C@@]12CC[C@]([H])([C@H](C)CCC(=O)O[C@@H]3O[C@H](C(=O)[O-])[C@@H](O)[C@H](O)[C@H]3O)[C@@]1(C)CC[C@]1([H])[C@@]3(C)CC[C@@H](O)C[C@@]3([H])[C@@H](O)[C@@H](O)[C@@]21[H].O=C1C=CN([C@@H]2O[C@H](COP(=O)([O-])OP(=O)([O-])[O-])[C@@H](O)[C@H]2O)C(=O)N1
Status: approved, chemically balanced.

Enzymes curated in Swiss-Prot (7 proteins, 3 organisms):
- Homo sapiens (Human): UGT2A1, UDP-glucuronosyltransferase 2A1 (P0DTE4; physiological direction left-to-right; experimental; PMID:23756265); UGT2A2, UDP-glucuronosyltransferase 2A2 (P0DTE5; physiological direction left-to-right; experimental; PMID:23756265); UGT1A3, UDP-glucuronosyltransferase 1A3 (P35503; physiological direction left-to-right; experimental; PMID:23756265)
- Mus musculus (Mouse): Ugt2a2, UDP-glucuronosyltransferase 2A2 (Q6PDD0; physiological direction left-to-right; by similarity); Ugt2a1, UDP-glucuronosyltransferase 2A1 (Q80X89; physiological direction left-to-right; by similarity)
- Rattus norvegicus (Rat): Ugt2a1, UDP-glucuronosyltransferase 2A1 (P36510; physiological direction left-to-right; by similarity); Ugt1a3, UDP-glucuronosyltransferase 1A3 (Q64637; physiological direction left-to-right; by similarity)

Literature: PMID:23756265

These participants make up RHEA:52960: hyocholate + UDP-alpha-D-glucuronate = hyocholoyl-24-O-(beta-D-glucuronate) + UDP
Gene Ontology function: GO:0015020 glucuronosyltransferase activity
Specific form of: alcohol glucuronate acceptor + UDP-alpha-D-glucuronate = a beta-D-glucuronoside + UDP + H(+) (RHEA:63692)
